# LysR family transcriptional regulator, mexEF-oprN operon transcriptional activator
KEGG ortholog K18297
Symbol: mexT

## Modules
- Multidrug resistance, efflux pump MexEF-OprN (M00641)
- Imipenem resistance, repression of porin OprD (M00745)

## Functional classification
- KEGG Orthology (KO) > Brite Hierarchies > Protein families: genetic information processing > Transcription factors
- KEGG Orthology (KO) > Brite Hierarchies > Protein families: signaling and cellular processes > Antimicrobial resistance genes
- Transcription factors > Prokaryotic type > Helix-turn-helix > LysR family
- Antimicrobial resistance genes > Gene sets > beta-Lactam resistance modules > Imipenem resistance, repression of porin OprD
- Antimicrobial resistance genes > Gene sets > Multipdrug resistance modules > Multidrug resistance, efflux pump MexEF-OprN

## Genes in model organisms
- Pseudomonas aeruginosa PAO1: mexT

## Cross-references
- COG: COG0583

## References
- Tian ZX et al. MexT modulates virulence determinants in Pseudomonas aeruginosa independent of the MexEF-OprN efflux pump. Microb Pathog 47:237-41 (2009) doi:10.1016/j.micpath.2009.08.003
- Depardieu F et al. Modes and modulations of antibiotic resistance gene expression. Clin Microbiol Rev 20:79-114 (2007) doi:10.1128/CMR.00015-06
